HSFX2 (Homo sapiens): relations recorded in Comparative Toxicogenomics Database

HSFX2 is affected by benzo[a]pyrene [PMID 27901495]; valproic acid [PMID 29154799].